Moxisylyte
Homo sapiens, Comparative Toxicogenomics Database, MeSH D013948

Moxisylyte results in decreased expression of mRNA:
- ACE2 (PMID 32808185)

Moxisylyte results in decreased activity of protein:
- ACHE (PMID 33844597)

Moxisylyte results in increased expression of mRNA:
- TMPRSS2 (PMID 32808185)
